EC 1.1.1.1: alcohol dehydrogenase (BRENDA) (part 36 of 39)

Cloning:
- 5-7 genes encoding ADH, DNA and amino acid sequence determination and analysis, polymorphism and allelic frequencies analysis, gene ADH2 possesses 2 allelic forms with Ile308 or Val308, expression of ADH2 alloenzymes in Escherichia coli; Homo sapiens [Stroemberg 2002]
- ADH1 is expressed in recombinant Escherichia coli; Neurospora crassa [Park 2007]
- ADH3 is expressed in recombinant Escherichia coli; Neurospora crassa [Park 2007]
- class III enzyme; Mus musculus [Edenberg 1991]
- class IV enzyme, expression in Escherichia coli; Homo sapiens [Kedishvili 1995]
- DNA and amino acid sequence determination and analysis, expression of His-tagged enzyme under the control of the strong constitutive Arxula adeninivorans-derived TEF1 promoter in auxotrophic Arxula adeninivorans strain G1214, Hansenula polymorpha strain RB11, and Saccharomyces cerevisiae strainSEY6210, using different expression modules for transformation, evaluation of effeciency, overview. Expression in Arxula adeninivorans is most effective; Rhodococcus ruber [Giersberg 2012]
- DNA and amino acid sequence determination and analysis, functional expression in Escherichia coli using a rhamnose-inducible system; Pseudomonas fluorescens [Hildebrandt 2002]
- DNA and amino acid sequence determination and analysis, recombinant expression of His6-tagged BmADH protein in Escherichia coli strain BL21 (DE3); Bombyx mori [Wang 2011]
- expressed in Escherichia coli; Saccharolobus solfataricus, Sulfolobus sp., Aeropyrum pernix [Esposito 2003b, Cannio 1996, Hirakawa 2004]
- expressed in Escherichia coli BL21 (DE3) cells; Thermus sp. [Hoellrigl 2008]
- expressed in Escherichia coli BL21 (DE3) pLysS cells; Thermoplasma acidophilum [Marino-Marmolejo 2009]
- expressed in Escherichia coli BL21 Star (DE3) cells; Saccharolobus solfataricus [Chong 2007]
- expressed in Escherichia coli BL21(DE3) cells; Pseudomonas putida, Thermoanaerobacter ethanolicus, Sphingomonas sp. A1 [Tasaki 2006, Peng 2008, Beer 2018]
- expressed in Escherichia coli BL21-Codon-Plus(DE3)-RIL cells; Bacillus subtilis [Ashraf 2017b]
- expressed in Escherichia coli BL21DE3pLysS cells; Euglena gracilis [Palma-Gutierrez 2008]
- expressed in Escherichia coli DH5alpha cells; Saccharomyces cerevisiae, Saccharomyces pastorianus, Parageobacillus thermoglucosidasius [Pal 2009, Jeon 2008]
- expressed in Escherichia coli JM109(DE3) cells; Saccharolobus solfataricus [Ammendola 1995]
- expressed in Escherichia coli RB791 cells; Saccharolobus solfataricus [Giordano 1999, Esposito 2002, Pennacchio 2009]
- expressed in Escherichia coli strain RB791; Saccharolobus solfataricus [Raia 2001]
- expressed in Hep-G2 cells; Saccharomyces cerevisiae [Devi 2009]
- expression in Caldicellulosiruptor bescii; Thermoanaerobacter pseudethanolicus [Chung 2015]
- expression in Clostridium thermocellum; Zymomonas mobilis subsp. mobilis [Kannuchamy 2016]
- expression in Clostridium thermocellum DSM 1313; Zymomonas mobilis subsp. mobilis [Kannuchamy 2016]
- expression in Escherichia coli; Entamoeba histolytica, Pyrococcus furiosus, Corynebacterium glutamicum R, Picrophilus torridus, Sulfurisphaera tokodaii, Sulfolobus acidocaldarius, Thermococcus kodakarensis, Yokenella sp., Thermoanaerobacter sp., Geobacillus stearothermophilus, Kluyveromyces marxianus, Moraxella sp., Kangiella koreensis, Rhodococcus ruber, Arabidopsis thaliana, Pyrobaculum calidifontis, Geobacillus thermodenitrificans [Espinosa 2004, Machielsen 2006, Kotrbova-Kozak 2007, Hess 2008, Yanai 2009, Pennacchio 2010a, Wu 2013, Ying 2014, Loder 2015, Kirmair 2015, Liang 2014, Nagel 2013, Hong 2015, Borzecka 2013, Cheng 2013, Ashraf 2017a, Solanki 2017, Zhu 2006, Guo 2019, Liu 2009]
- expression in Escherichia coli host strain PBL339; Saccharolobus solfataricus [Friest 2010]
- expression in Escherichia coli strain TG-1; Pseudomonas aeruginosa [Levin 2004]
- expression in Escherichia coli. The correct folding of the AdhC enzyme from hyperthermophilic Pyrococcus furiosus in mesophilic recombinant Escherichia coli is greatly influenced by the cultivation temperature. When grown at temperatures above the optimal growth temperature, Escherichia coli produces heat shock proteins to prevent protein aggregation. Heat shock proteins are known for their chaperonin activity, i.e., they help the protein folding and are responsible for an efficient protein quality control. When heated at 45°C for 2.5 h prior to induction, an increase of the activity is monitored compared to the standard cultivation at 37°C. The fast increase to 42°C yields more active enzyme than the slow increase to 42°C. This suggests that heat shock proteins either assist in the correct folding of the AdhC, or maybe even allow for resolubilization of (partially) denatured molecules. The cultivation at 45°C is not successful; Pyrococcus furiosus [Kube 2006]
- expression in Pyrococcus furiosus from which the native aldehyde oxidoreductase (AOR) gene is deleted. A strain containing the Thermoanaerobacter ethanolicus AdhE in a synthetic operon with AdhA is constructed. The AdhA gene is amplified from Thermoanaerobacter sp. X514. The amino acid sequence of TxAdhA is identical to that of TeAdhA. Of the bacterial strains expressing the various heterologous AdhE genes, only those containing AdhE and AdhA from Thermoanaerobacter sp. produced ethanol above background. The Te-AdhEA strain containing both AdhE and AdhA produces the most ethanol (4.2 mM), followed by Te-AdhE (2.6 mM), AdhA (1.8 mM) and Tx-AdhE (1.5 mM). Ethanol and acetate are the only major carbon end-products from glucose under these conditions. For these four strains, the amount of ethanol produced per estimated glucose consumed is increased from the background level to 1.2, 1.0, 0.8 and 0.7 respectively; Thermoanaerobacter ethanolicus [Keller 2017]
- expression in yeast; Cucumis melo [Manriquez 2006]
- expression of ADH1C*2 in Escherichia coli; Homo sapiens [Plapp 2003]
- expression of ADH4 in Escherichia coli; Homo sapiens [Chou 2002]
- expression of human ADH1 in an in vitro transcription/translation system, N-terminally GST-tagged ADH1 in COS cells and in Escherichia coli; Homo sapiens [Ostberg 2013]
- expression of isozymes in Escherichia coli strain BL21; Mus musculus, Homo sapiens [Martras 2004b]
- expression of rat ADH5 in an in vitro transcription/translation system, GFP-tagged ADH5 in COS cells, but no soluble ADH5 protein from heterologously expression in Escherichia coli cells with expression systems successfully used for other mammalian ADHs, including fused to glutathione-S-transferase; Rattus norvegicus [Ostberg 2013]
- expression of Tx-AdhE in Pyrococcus furiosus from with the native aldehyde oxidoreductase (AOR) gene is deleted. Ethanol and acetate are the only major carbon end-products from glucose under these conditions. The amount of ethanol produced per estimated glucose consumed is increased from the background level 0.7 respectively; Thermoanaerobacter sp. X514 [Keller 2017]
- expression of wild-type and mutant enzymes in Escherichia coli; Pyrococcus furiosus [Campbell 2010]
- gene ADH1, sequence comparisons; Candida albicans [Kwak 2014]
- gene adh3, sequence comparison, expression of N-terminally His-tagged enzyme in Escherichia coli strains NovaBlue Singles and M15[pREP4]; Oenococcus oeni [Elleuche 2013]
- gene ADH3, subcloning in Escherichia coli strain DH5alpha, recombinant expression of His6-tagged enzyme in Echerichia coli strain BL21 (DE3), complementation of the HpADH3 mutant by an HpADH3 expression cassette fused to a strong constitutive promoter, the resulting strain produced a significantly increased amount of ethanol compared to the wild-type strain in a glucose medium, while in a xylose medium, the ethanol production is dramatically reduced in an HpADH3 overproduction strain compared to that in the wild-type strain, semi-quantitative RT-PCR analysis; Ogataea angusta [Suwannarangsee 2012]
- gene adhe, eecombinant expression of N-terminally His6-tagged AdhE in Escherichia coli strain Bl21; Escherichia coli [Pony 2020]
- gene adhE, phylogenetic analysis, quantitative RT-PCR enzyme expression analysis; Chlamydomonas reinhardtii [Van Lis 2017]
- gene adhE, sequence comparisons; Citrobacter sp. S-77 [Tsuji 2016b]
- gene chy1186, overexpression in Escherichia coli strain BL21 (DE3), subcloning in Escherichia coli strain DH5alpha; Carboxydothermus hydrogenoformans [Zhou 2013]
- gene encoding for ADH of the haloalkaliphilic archaeon Natronomonas pharaonis, which has a 1,068-bp open reading frame that encodes a protein of 355 amino acids, is cloned into the pET28b vector and is expressed in Escherichia coli; Natronomonas pharaonis [Cao 2008]
- gene GmAdh2, quantitative RT-PCR expression analysis, phylogenetic analysis; Glycine max [Komatsu 2011]
- gene slr1192, sequence comparisons and phylogenetic analysis and tree; Synechocystis sp. PCC 6803 [Haghighi 2020]
- gene YIM1, cloned from Saccharomyces cerevisiae strain BY4742, DNA and amino acid sequence determination and analysis, recombinant expression in Saccharomyces cerevisiae strain INVSc1; Saccharomyces cerevisiae [Ouyang 2021]
- heterologously overexpressed in Escherichia coli; Sulfolobus acidocaldarius [Pennacchio 2013a]
- homologously expressed; Haloferax volcanii [Timpson 2012]
- mutant enzyme S109P/L116S/Y294; Saccharomyces cerevisiae [Laadan 2008]
- overexpressed in Escherichia coli; Thermus thermophilus, Sulfolobus acidocaldarius, Aeropyrum pernix [Pennacchio 2008, Pennacchio 2010a, Guy 2003b]
- overexpression as GST-fusion protein in Escherichia coli; Geobacillus stearothermophilus [Shim 2003]
- overexpression in Saccharomyces bayanus; Saccharomyces cerevisiae [Maestre 2008]
- recombinant soluble enzyme expression in Escherichia coli strain BL21(DE3), subcloning in Escherichia coli strain DH5alpha; Acetobacter aceti, Gluconacetobacter diazotrophicus, Komagataeibacter medellinensis, Aminobacter aminovorans, Acetobacter senegalensis, Komagataeibacter xylinus [Shah 2018]
- single gene ADH1, recombinant expression of His-tagged wild-type and mutant enzymes in Escherichia coli; Arabidopsis thaliana [Dumont 2018]

Purification:
- 128fold to homogeneity by adenosine 5'-monophosphate affinity and Mono-Q ion exchange chromatography; Thermomicrobium roseum [Yoon 2002]
- 2 isozymes from cytosol by DEAE ion exchange, hydroxyl apatite, and gel filtration chromatography, ADH I 35fold, ADH II 21fold; Acetobacter pasteurianus [Chinnawirotpisan 2003]
- 3 isoenzymes; Triticum turgidum [Langston 1980]
- ADH-1, ADH-2 and ADH-3; Rattus norvegicus [Julia 1987]
- ADH-2 and ADH-3; Coturnix coturnix [Nussrallah 1989]
- ADH-MII; Candida sp. (in: Saccharomycetales) [Yabe 1992]
- ADHE cannot be solubilized from membrane with detergents such as 1% Triton X-100 or 1% sulfobetaine 3-12. The enzyme is easily dissociated from membrane by high-salt buffers containing either 1.0 M NaCl or (NH4)2SO4 without detergents; Citrobacter sp. [Tsuji 2016a]
- alleloenzyme Adh71k; Drosophila melanogaster [Heinstra 1988]
- alleloenzymes Adhf and Adhus; Drosophila melanogaster [Retzios 1981]
- anodic enzyme form; Homo sapiens [Bosron 1977]
- Blue A column chromatography; Saccharolobus solfataricus [Raia 1996]
- class I isoenzyme; Oryctolagus cuniculus [Keung 1989b]
- class I isoenzymes; Homo sapiens [Wagner 1983]
- class II isoenzyme: pi-ADH; Homo sapiens [Ditlow 1984]
- class III isoenzyme chi-ADH; Homo sapiens [Wagner 1984]
- DEAE-Sepharose CL-4B column chromatograhy and octyl-Sepharose column chromatography; Saccharomyces cerevisiae, Saccharomyces pastorianus [Pal 2009]
- DEAE-Sepharose column chromatography; Thermoanaerobacter ethanolicus [Peng 2008]
- DEAE-Sepharose Fast Flow column chromatography and G75 gel filtration; Saccharolobus solfataricus [Giordano 1999]
- DEAE-Sepharose Fast Flow column chromatography, Matrex Gel Red A column chromatography, and Blue A column chromatography; Saccharolobus solfataricus [Raia 2001]
- HiLoad Superdex 200 gel filtration; Saccharolobus solfataricus, Sulfolobus sp. [Cannio 1996]
- HIS-Select High Flow cartridge chromatography; Saccharolobus solfataricus [Chong 2007]
- HiTrap heparin-Sepharose column chromatography, DEAE-Sepharose fast-flow column chromatography, and HiLoad Superdex S-75 gel filtration; Saccharolobus solfataricus [Fiorentino 2003]
- isoenzyme 1, 2, 3, and 4; Rattus norvegicus [Mezey 1983]
- isoenzyme beta3,beta3; Homo sapiens [Burnell 1989]
- liver isoenzyme A2 and B2 and stomach isoenzyme C2; Mus musculus [Algar 1983]
- mutant enzyme S109P/L116S/Y294; Saccharomyces cerevisiae [Laadan 2008]
- native (R)-specific alcohol dehydrogenase 37fold from strain IFO10003, by ammonium sulfate fractionation, and anion exchange and hydrophobic interaction chromatography to homogeneity; [Candida] maris [Kawano 2011]
- native enzyme from chloroplast stroma by anion exchange chromatography and affinity chromatography, followed by ultracentrifugation; Chlamydomonas reinhardtii [Van Lis 2017]
- native enzyme from liver by anion exchange and AMP affinity chromatography, and a second different step of anion exchange chromatography; Scyliorhinus canicula [Cederlund 2011]
- native enzyme from plasma membrane by ultracentrifugation, hydroxyapatite and hydrophobic interaction chromatography, followed by ultrafiltration and gel filtration; Citrobacter sp. S-77 [Tsuji 2016b]
- nickel chelate affinity column chromatography and Superdex 200 gel filtration; Bacillus subtilis [Ashraf 2017b]

References:
[Edenberg 1991] Edenberg, H.J.; Brown, C.J.; Carr, L.G.; Ho, W.H.; Hu, M.W. Alcohol dehydrogenase gene expression and cloning of the mouse chi-like ADH (1991), Adv. Exp. Med. Biol., 284, 253-262.
[Wagner 1983] Wagner, F.W.; Burger, A.R.; Vallee, B.L. Kinetic properties of human liver alcohol dehydrogenase: oxidation of alcohols by class I isoenzymes (1983), Biochemistry, 22, 1857-1863.
[Ditlow 1984] Ditlow, C.C.; Holmquist, B.; Morelock, M.M.; Vallee, B.L. Physical and enzymatic properties of a class II alcohol dehydrogenase isozyme of human liver: pi-ADH (1984), Biochemistry, 23, 6363-6368.
[Wagner 1984] Wagner, F.W.; Pares, X.; Holmquist, B.; Vallee, B.L. Physical and enzymatic properties of a class III isozyme of human liver alcohol dehydrogenase: chi-ADH (1984), Biochemistry, 23, 2193-2199.
[Bosron 1977] Bosron, W.F.; Li, T.K. Isolation and characterization of an anodic form of human liver alcohol dehydrogenase (1977), Biochem. Biophys. Res. Commun., 74, 85-91.
[Burnell 1989] Burnell, J.C.; Li, T.K.; Bosron, W.F. Purification and steady-state kinetic characterization of human liver beta 3 beta 3 alcohol dehydrogenase (1989), Biochemistry, 28, 6810-6815.
[Keung 1989b] Keung, W.M.; Yip, P.K. Rabbit liver alcohol dehydrogenase: isolation and characterization of class I isozymes (1989), Biochem. Biophys. Res. Commun., 158, 445-453.
[Algar 1983] Algar, E.M.; Seeley, T.L.; Holmes, R.S. Purification and molecular properties of mouse alcohol dehydrogenase isozymes (1983), Eur. J. Biochem., 137, 139-147.
[Julia 1987] Julia, P.; Farres, J.; Pares, X. Characterization of three isoenzymes of rat alcohol dehydrogenase. Tissue distribution and physical and enzymatic properties (1987), Eur. J. Biochem., 162, 179-189.
[Mezey 1983] Mezey, E.; Potter, J.J. Separation and partial characterization of multiple forms of rat liver alcohol dehydrogenase (1983), Arch. Biochem. Biophys., 225, 787-794.
[Kedishvili 1995] Kedishvili, N.Y.; Bosron, W.F.; Stone, C.L.; Hurley, T.D.; Peggs, C.F.; Thomasson, H.R.; Popov, K.M.; Carr, L.G.; Edenberg, H.J.; Li, T.K. Expression and kinetic characterization of recombinant human stomach alcohol dehydrogenase. Active-site amino acid sequence explains substrate specificity copared with liver isozymes (1995), J. Biol. Chem., 270, 3625-3630.
[Retzios 1981] Retzios, A.; Thatcher, D.R. Characterization of the Adhf and Adhus alleloenzymes of Drosophila melanogaster (fruitfly) alcohol dehydrogenase (1981), Biochem. Soc. Trans., 9, 298-299.
[Nussrallah 1989] Nussrallah, B.A.; Dam, R.; Wagner, F.W. Characterization of Coturnix quail liver alcohol dehydrogenase enzymes (1989), Biochemistry, 28, 6245-6251.
[Heinstra 1988] Heinstra, P.W.H.; Thoerig, G.E.W.; Scharloo, W.; Drenth, W.; Nolte, R.J.M. Kinetics and thermodynamics of ethanol oxidation catalyzed by genetic variants of the alcohol dehydrogenase from Drosophila melanogaster and D. simulans (1988), Biochim. Biophys. Acta, 967, 224-233.
[Langston 1980] Langston, P.J.; Pace, C.N.; Hart, G.E. Wheat alcohol dehydrogenase iszymes. Purification, characterization, and gene expression (1980), Plant Physiol., 65, 518-522.
[Yabe 1992] Yabe, M.; Shitara, K.; Kawashima, J.; Shinoyama, H.; Ando, A.; Fujii, T. Purification and properties of an alcohol dehydrogenase isozyme from a methanol-using yeast, Candida sp. N-16 (1992), Biosci. Biotechnol. Biochem., 56, 338-339.
[Hildebrandt 2002] Hildebrandt, P.; Musidlowska, A.; Bornscheuer, U.T.; Altenbuchner, J. Cloning, functional expression and biochemical characterization of a stereoselective alcohol dehydrogenase from Pseudomonas fluorescens DSM50106 (2002), Appl. Microbiol. Biotechnol., 59, 483-487.
[Chinnawirotpisan 2003] Chinnawirotpisan, P.; Matsushita, K.; Toyama, H.; Adachi, O.; Limtong, S.; Theeragool, G. Purification and characterization of two NAD-dependent alcohol dehydrogenases (ADHs) induced in the quinoprotein ADH-deficient mutant of Acetobacter pasteurianus SKU1108 (2003), Biosci. Biotechnol. Biochem., 67, 958-965.
[Stroemberg 2002] Stroemberg, P.; Svensson, S.; Hedberg, J.J.; Nordling, E.; Hoog, J.O. Identification and characterisation of two allelic forms of human alcohol dehydrogenase 2 (2002), Cell. Mol. Life Sci., 59, 552-559.
[Plapp 2003] Plapp, B.V.; Berst, K.B. Specificity of human alcohol dehydrogenase 1C*2 (gamma2gamma2) for steroids and simulation of the uncompetitive inhibition of ethanol metabolism (2003), Chem. Biol. Interact., 143-144, 183-193.
[Yoon 2002] Yoon, S.Y.; Noh, H.S.; Kim, E.H.; Kong, K.H. The highly stable alcohol dehydrogenase of Thermomicrobium roseum: purification and molecular characterization (2002), Comp. Biochem. Physiol. B, 132, 415-422.
[Martras 2004b] Martras, S.; Alvarez, R.; Martinez, S.E.; Torres, D.; Gallego, O.; Duester, G.; Farres, J.; de Lera, A.R.; Pares, X. The specificity of alcohol dehydrogenase with cis-retinoids. Activity with 11-cis-retinol and localization in retina (2004), Eur. J. Biochem., 271, 1660-1670.
[Espinosa 2004] Espinosa, A.; Clark, D.; Stanley, S.L., Jr. Entamoeba histolytica alcohol dehydrogenase 2 (EhADH2) as a target for anti-amoebic agents (2004), J. Antimicrob. Chemother., 54, 56-59.
[Chou 2002] Chou, C.F.; Lai, C.L.; Chang, Y.C.; Duester, G.; Yin, S.J. Kinetic mechanism of human class IV alcohol dehydrogenase functioning as retinol dehydrogenase (2002), J. Biol. Chem., 277, 25209-25216.
[Shim 2003] Shim, E.J.; Jeon, S.H.; Kong, K.H. Overexpression, purification, and biochemical characterization of the thermostable NAD-dependent alcohol dehydrogenase from Bacillus stearothermophilus (2003), J. Microbiol. Biotechnol., 13, 738-744.
[Levin 2004] Levin, I.; Meiri, G.; Peretz, M.; Burstein, Y.; Frolow, F. The ternary complex of Pseudomonas aeruginosa alcohol dehydrogenase with NADH and ethylene glycol (2004), Protein Sci., 13, 1547-1556.
[Machielsen 2006] Machielsen, R.; Uria, A.R.; Kengen, S.W.; van der Oost, J. Production and characterization of a thermostable alcohol dehydrogenase that belongs to the aldo-keto reductase uperfamily (2006), Appl. Environ. Microbiol., 72, 233-238.
[Manriquez 2006] Manriquez, D.; El-Sharkawy, I.; Flores, F.B.; El-Yahyaoui, F.; Regad, F.; Bouzayen, M.; Latche, A.; Pech, J.C. Two highly divergent alcohol dehydrogenases of melon exhibit fruit ripening-specific expression and distinct biochemical characteristics (2006), Plant Mol. Biol., 61, 675-685.
[Raia 1996] Raia, C.A.; Caruso, C.; Marino, M.; Vespa, N.; Rossi, M. Activation of Sulfolobus solfataricus alcohol dehydrogenase by modification of cysteine residue 38 with iodoacetic acid (1996), Biochemistry, 35, 638-647.
[Giordano 1999] Giordano, A.; Cannio, R.; La Cara, F.; Bartolucci, S.; Rossi, M.; Raia, C.A. Asn249Tyr substitution at the coenzyme binding domain activates Sulfolobus solfataricus alcohol dehydrogenase and increases its thermal stability. (1999), Biochemistry, 38, 3043-3054.
[Tasaki 2006] Tasaki, Y.; Yoshikawa, H.; Tamura, H. Isolation and characterization of an alcohol dehydrogenase gene from the octylphenol polyethoxylate degrader Pseudomonas putida S-5 (2006), Biosci. Biotechnol. Biochem., 70, 1855-1863.
[Esposito 2003b] Esposito, L.; Bruno, I.; Sica, F.; Raia, C.A.; Giordano, A.; Rossi, M.; Mazzarella, L.; Zagari, A. Structural study of a single-point mutant of Sulfolobus solfataricus alcohol dehydrogenase with enhanced activity. (2003), FEBS Lett., 539, 14-18.
[Cannio 1996] Cannio, R.; Fiorentino, G.; Carpinelli, P.; Rossi, M.; Bartolucci, S. Cloning and overexpression in Escherichia coli of the genes encoding NAD-dependent alcohol dehydrogenase from two Sulfolobus species (1996), J. Bacteriol., 178, 301-305.
[Fiorentino 2003] Fiorentino, G.; Cannio, R.; Rossi, M.; Bartolucci, S. Transcriptional regulation of the gene encoding an alcohol dehydrogenase in the archaeon Sulfolobus solfataricus involves multiple factors and control elements (2003), J. Bacteriol., 185, 3926-3934.
[Esposito 2002] Esposito, L.; Sica, F.; Raia, C.A.; Giordano, A.; Rossi, M.; Mazzarella, L.; Zagari, A. Crystal structure of the alcohol dehydrogenase from the hyperthermophilic archaeon Sulfolobus solfataricus at 1.85 A resolution (2002), J. Mol. Biol., 318, 463-477.
[Chong 2007] Chong, P.K.; Burja, A.M.; Radianingtyas, H.; Fazeli, A.; Wright, P.C. Proteome and transcriptional analysis of ethanol-grown Sulfolobus solfataricus P2 reveals ADH2, a potential alcohol dehydrogenase (2007), J. Proteome Res., 6, 3985-3994.
[Raia 2001] Raia, C.A.; Giordano, A.; Rossi, M. Alcohol dehydrogenase from Sulfolobus solfataricus (2001), Methods Enzymol., 331, 176-195.
[Ammendola 1995] Ammendola, S.; Raucci, G.; Incani, O.; Mele, A.; Tramontano, A.; Wallace, A. Replacing the glutamate ligand in the structural zinc site of Sulfolobus solfataricus alcohol dehydrogenase with a cysteine decreases thermostability. (1995), Protein Eng., 8, 31-37.
[Pennacchio 2008] Pennacchio, A.; Pucci, B.; Secundo, F.; La Cara, F.; Rossi, M.; Raia, C.A. Purification and characterization of a novel recombinant highly enantioselective short-chain NAD(H)-dependent alcohol dehydrogenase from Thermus thermophilus (2008), Appl. Environ. Microbiol., 74, 3949-3958.
[Maestre 2008] Maestre, O.; Garcia-Martinez, T.; Peinado, R.A.; Mauricio, J.C. Effects of ADH2 overexpression in Saccharomyces bayanus during alcoholic fermentation (2008), Appl. Environ. Microbiol., 74, 702-707.
[Kotrbova-Kozak 2007] Kotrbova-Kozak, A.; Kotrba, P.; Inui, M.; Sajdok, J.; Yukawa, H. Transcriptionally regulated adhA gene encodes alcohol dehydrogenase required for ethanol and n-propanol utilization in Corynebacterium glutamicum R (2007), Appl. Microbiol. Biotechnol., 76, 1347-1356.
[Park 2007] Park, Y.C.; San, K.Y.; Bennett, G.N. Characterization of alcohol dehydrogenase 1 and 3 from Neurospora crassa FGSC2489 (2007), Appl. Microbiol. Biotechnol., 76, 349-356.
[Hess 2008] Hess, M.; Antranikian, G. Archaeal alcohol dehydrogenase active at increased temperatures and in the presence of organic solvents (2008), Appl. Microbiol. Biotechnol., 77, 1003-1013.
[Cao 2008] Cao, Y.; Liao, L.; Xu, X.W.; Oren, A.; Wang, C.; Zhu, X.F.; Wu, M. Characterization of alcohol dehydrogenase from the haloalkaliphilic archaeon Natronomonas pharaonis (2008), Extremophiles, 12, 471-476.
[Laadan 2008] Laadan, B.; Almeida, J.R.; Radstroem, P.; Hahn-Haegerdal, B.; Gorwa-Grauslund, M. Identification of an NADH-dependent 5-hydroxymethylfurfural-reducing alcohol dehydrogenase in Saccharomyces cerevisiae (2008), Yeast, 25, 191-198.
[Peng 2008] Peng, H.; Wu, G.; Shao, W. The aldehyde/alcohol dehydrogenase (AdhE) in relation to the ethanol formation in Thermoanaerobacter ethanolicus JW200 (2008), Anaerobe, 14, 125-127.
[Hoellrigl 2008] Hoellrigl, V.; Hollmann, F.; Kleeb, A.C.; Buehler, K.; Schmid, A. TADH, the thermostable alcohol dehydrogenase from Thermus sp. ATN1: a versatile new biocatalyst for organic synthesis (2008), Appl. Microbiol. Biotechnol., 81, 263-273.
[Pal 2009] Pal, S.; Park, D.H.; Plapp, B.V. Activity of yeast alcohol dehydrogenases on benzyl alcohols and benzaldehydes: characterization of ADH1 from Saccharomyces carlsbergensis and transition state analysis (2009), Chem. Biol. Interact., 178, 16-23.
[Pennacchio 2009] Pennacchio, A.; Esposito, L.; Zagari, A.; Rossi, M.; Raia, C.A. Role of Tryptophan 95 in substrate specificity and structural stability of Sulfolobus solfataricus alcohol dehydrogenase (2009), Extremophiles, 13, 751-761.
[Devi 2009] Devi, P.G.; Chakraborty, P.K.; Dasgupta, D. Inhibition of a Zn(II)-containing enzyme, alcohol dehydrogenase, by anticancer antibiotics, mithramycin and chromomycin A3 (2009), J. Biol. Inorg. Chem., 14, 347-359.
[Jeon 2008] Jeon, Y.J.; Fong, J.C.; Riyanti, E.I.; Neilan, B.A.; Rogers, P.L.; Svenson, C.J. Heterologous expression of the alcohol dehydrogenase (adhI) gene from Geobacillus thermoglucosidasius strain M10EXG (2008), J. Biotechnol., 135, 127-133.
[Palma-Gutierrez 2008] Palma-Gutierrez, H.; Rodriguez-Zavala, J.; Jasso-Chavez, R.; Moreno-Sanchez, R.; Saavedra, E. Gene cloning and biochemical characterization of an alcohol dehydrogenase from Euglena gracilis (2008), J. Eukaryot. Microbiol., 55, 554-561.
[Marino-Marmolejo 2009] Marino-Marmolejo, E.N.; De Leon-Rodriguez, A.; de la Rosa, A.P.; Santos, L. Heterologous expression and characterization of an alcohol dehydrogenase from the archeon Thermoplasma acidophilum (2009), Mol. Biotechnol., 42, 61-67.
[Yanai 2009] Yanai, H.; Doi, K.; Ohshima, T. Sulfolobus tokodaii ST0053 produces a novel thermostable, NAD-dependent medium-chain alcohol dehydrogenase (2009), Appl. Environ. Microbiol., 75, 1758-1763.
[Pennacchio 2013a] Pennacchio, A.; Sannino, V.; Sorrentino, G.; Rossi, M.; Raia, C.A.; Esposito, L. Biochemical and structural characterization of recombinant short-chain NAD(H)-dependent dehydrogenase/reductase from Sulfolobus acidocaldarius highly enantioselective on diaryl diketone benzil (2013), Appl. Microbiol. Biotechnol., 97, 3949-3964.
[Pennacchio 2010a] Pennacchio, A.; Giordano, A.; Pucci, B.; Rossi, M.; Raia, C.A. Biochemical characterization of a recombinant short-chain NAD(H)-dependent dehydrogenase/reductase from Sulfolobus acidocaldarius (2010), Extremophiles, 14, 193-204.
[Suwannarangsee 2012] Suwannarangsee, S.; Kim, S.; Kim, O.C.; Oh, D.B.; Seo, J.W.; Kim, C.H.; Rhee, S.K.; Kang, H.A.; Chulalaksananukul, W.; Kwon, O. Characterization of alcohol dehydrogenase 3 of the thermotolerant methylotrophic yeast Hansenula polymorpha (2012), Appl. Microbiol. Biotechnol., 96, 697-709.
[Elleuche 2013] Elleuche, S.; Fodor, K.; Klippel, B.; von der Heyde, A.; Wilmanns, M.; Antranikian, G. Structural and biochemical characterisation of a NAD+-dependent alcohol dehydrogenase from Oenococcus oeni as a new model molecule for industrial biotechnology applications (2013), Appl. Microbiol. Biotechnol., 97, 8963-8975.
[Kawano 2011] Kawano, S.; Yano, M.; Hasegawa, J.; Yasohara, Y. Purification and characterization of an NADH-dependent alcohol dehydrogenase from Candida maris for the synthesis of optically active 1-(pyridyl)ethanol derivatives (2011), Biosci. Biotechnol. Biochem., 75, 1055-1060.
[Zhou 2013] Zhou, S.; Zhang, S.C.; Lai, D.Y.; Zhang, S.L.; Chen, Z.M. Biocatalytic characterization of a short-chain alcohol dehydrogenase with broad substrate specificity from thermophilic Carboxydothermus hydrogenoformans (2013), Biotechnol. Lett., 35, 359-365.
[Cederlund 2011] Cederlund, E.; Hedlund, J.; Hjelmqvist, L.; Jonsson, A.; Shafqat, J.; Norin, A.; Keung, W.M.; Persson, B.; Joernvall, H. Characterization of new medium-chain alcohol dehydrogenases adds resolution to duplications of the class I/III and the sub-class I genes (2011), Chem. Biol. Interact., 191, 8-13.
[Ostberg 2013] Ostberg, L.J.; Stroemberg, P.; Hedberg, J.J.; Persson, B.; Hoeoeg, J.O. Analysis of mammalian alcohol dehydrogenase 5 (ADH5): Characterisation of rat ADH5 with comparisons to the corresponding human variant (2013), Chem. Biol. Interact., 202, 97-103.
[Kube 2006] Kube, J.; Brokamp, C.; Machielsen, R.; van der Oost, J.; Maerkl, H. Influence of temperature on the production of an archaeal thermoactive alcohol dehydrogenase from Pyrococcus furiosus with recombinant Escherichia coli (2006), Extremophiles, 10, 221-227.
[Wang 2011] Wang, N.; Shi, H.; Yao, Q.; Zhou, Y.; Kang, L.; Chen, H.; Chen, K. Cloning, expression and characterization of alcohol dehydrogenases in the silkworm Bombyx mori (2011), Genet. Mol. Biol., 34, 240-243.
[Giersberg 2012] Giersberg, M.; Degelmann, A.; Bode, R.; Piontek, M.; Kunze, G. Production of a thermostable alcohol dehydrogenase from Rhodococcus ruber in three different yeast species using the Xplor2 transformation/expression platform (2012), J. Ind. Microbiol. Biotechnol., 39, 1385-1396.
[Komatsu 2011] Komatsu, S.; Deschamps, T.; Thibaut, D.; Hiraga, S.; Kato, M.; Chiba, M.; Hashiguchi, A.; Tougou, M.; Shimamura, S.; Yasue, H. Characterization of a novel flooding stress-responsive alcohol dehydrogenase expressed in soybean roots (2011), Plant Mol. Biol., 77, 309-322.
[Friest 2010] Friest, J.A.; Maezato, Y.; Broussy, S.; Blum, P.; Berkowitz, D.B. Use of a robust dehydrogenase from an archael hyperthermophile in asymmetric catalysis-dynamic reductive kinetic resolution entry into (S)-profens (2010), J. Am. Chem. Soc., 132, 5930-5931.
[Guy 2003b] Guy, J.E.; Isupov, M.N.; Littlechild, J.A. Crystallization and preliminary X-ray diffraction studies of a novel alcohol dehydrogenase from the hyperthermophilic archaeon Aeropyrum pernix (2003), Acta Crystallogr. Sect. D, 59, 174-176.
[Timpson 2012] Timpson, L.M.; Liliensiek, A.K.; Alsafadi, D.; Cassidy, J.; Sharkeym M.A.; Liddell, S.; Allers, T.; Paradisi, F. A comparison of two novel alcohol dehydrogenase enzymes (ADH1 and ADH2) from the extreme halophile Haloferax volcanii (2012), Appl. Microbiol. Biotechnol., 97, 195-203.
[Hirakawa 2004] Hirakawa, H.; Kamiya, N.; Kawarabayashi, Y.; Nagamune, T. Properties of an alcohol dehydrogenase from the hyperthermophilic archaeon Aeropyrum pernix K1 (2004), J. Biosci. Bioeng., 97, 202-206.
[Wu 2013] Wu, X.; Zhang, C.; Orita, I.; Imanaka, T.; Fukui, T.; Xing, X.H. Thermostable alcohol dehydrogenase from Thermococcus kodakarensis KOD1 for enantioselective bioconversion of aromatic secondary alcohols (2013), Appl. Environ. Microbiol., 79, 2209-2217.
[Ying 2014] Ying, X.; Wang, Y.; Xiong, B.; Wu, T.; Xie, L.; Yu, M.; Wang, Z. Characterization of an allylic/benzyl alcohol dehydrogenase from Yokenella sp. strain WZY002, an organism potentially useful for the synthesis of alpha,beta-unsaturated alcohols from allylic aldehydes and ketones (2014), Appl. Environ. Microbiol., 80, 2399-2409.
[Loder 2015] Loder, A.J.; Zeldes, B.M.; Garrison, G.D.; Lipscomb, G.L.; Adams, M.W.; Kelly, R.M. Alcohol selectivity in a synthetic thermophilic n-butanol pathway is driven by biocatalytic and thermostability characteristics of constituent enzymes (2015), Appl. Environ. Microbiol., 81, 7187-7200.
[Kirmair 2015] Kirmair, L.; Seiler, D.L.; Skerra, A. Stability engineering of the Geobacillus stearothermophilus alcohol dehydrogenase and application for the synthesis of a polyamide 12 precursor (2015), Appl. Microbiol. Biotechnol., 99, 10501-10513.
[Chung 2015] Chung, D.; Cha, M.; Snyder, E.; Elkins, J.; Guss, A.; Westpheling, J. Cellulosic ethanol production via consolidated bioprocessing at 75°C by engineered Caldicellulosiruptor bescii (2015), Biotechnol. Biofuels, 8, 163.
[Liang 2014] Liang, J.J.; Zhang, M.L.; Ding, M.; Mai, Z.M.; Wu, S.X.; Du, Y.; Feng, J.X. Alcohol dehydrogenases from Kluyveromyces marxianus: heterologous expression in Escherichia coli and biochemical characterization (2014), BMC Biotechnol., 14, 45.
[Kannuchamy 2016] Kannuchamy, S.; Mukund, N.; Saleena, L.M. Genetic engineering of Clostridium thermocellum DSM1313 for enhanced ethanol production (2016), BMC Biotechnol., 16, 34.
[Nagel 2013] Nagel, Z.D.; Cun, S.; Klinman, J.P. Identification of a long-range protein network that modulates active site dynamics in extremophilic alcohol dehydrogenases (2013), J. Biol. Chem., 288, 14087-14097.
[Hong 2015] Hong, S.H.; Ngo, H.P.; Kang, L.W.; Oh, D.K. Characterization of alcohol dehydrogenase from Kangiella koreensis and its application to production of all-trans-retinol (2015), Biotechnol. Lett., 37, 849-856.
[Tsuji 2016a] Tsuji, K.; Yoon, K.S.; Ogo, S. Biochemical characterization of a bifunctional acetaldehyde-alcohol dehydrogenase purified from a facultative anaerobic bacterium Citrobacter sp. S-77 (2016), J. Biosci. Bioeng., 121, 253-258.
[Borzecka 2013] Borzecka, W.; Lavandera, I.; Gotor, V. Synthesis of enantiopure fluorohydrins using alcohol dehydrogenases at high substrate concentrations (2013), J. Org. Chem., 78, 7312-7317.
[Keller 2017] Keller, M.W.; Lipscomb, G.L.; Nguyen, D.M.; Crowley, A.T.; Schut, G.J.; Scott, I.; Kelly, R.M.; Adams, M.W. Ethanol production by the hyperthermophilic archaeon Pyrococcus furiosus by expression of bacterial bifunctional alcohol dehydrogenases (2017), Microb. Biotechnol., 10, 1535-1545.
[Cheng 2013] Cheng, F.; Hu, T.; An, Y.; Huang, J.; Xu, Y. Purification and enzymatic characterization of alcohol dehydrogenase from Arabidopsis thaliana (2013), Protein Expr. Purif., 90, 74-77.
[Ashraf 2017a] Ashraf, R.; Rashid, N.; Kanai, T.; Imanaka, T.; Akhtar, M. Pcal_1311, an alcohol dehydrogenase homologue from Pyrobaculum calidifontis, displays NADH-dependent high aldehyde reductase activity (2017), Extremophiles, 21, 1101-1110.
[Kwak 2014] Kwak, M.K.; Ku, M.; Kang, S.O. NAD+-linked alcohol dehydrogenase 1 regulates methylglyoxal concentration in Candida albicans (2014), FEBS Lett., 588, 1144-1153 .
[Tsuji 2016b] Tsuji, K.; Yoon, K.S.; Ogo, S. Biochemical characterization of a bifunctional acetaldehyde-alcohol dehydrogenase purified from a facultative anaerobic bacterium Citrobacter sp. S-77 (2016), J. Biosci. Bioeng., 121, 253-258 .
[Campbell 2010] Campbell, E.; Wheeldon, I.; Banta, S. Broadening the cofactor specificity of a thermostable alcohol dehydrogenase using rational protein design introduces novel kinetic transient behavior (2010), Biotechnol. Bioeng., 107, 763-774 .
[Beer 2018] Beer, B.; Pick, A.; Doering, M.; Lommes, P.; Sieber, V. Substrate scope of a dehydrogenase from Sphingomonas species A1 and its potential application in the synthesis of rare sugars and sugar derivatives (2018), Microb. Biotechnol., 11, 747-758 .
[Solanki 2017] Solanki, K.; Abdallah, W.; Banta, S. Engineering the cofactor specificity of an alcohol dehydrogenase via single mutations or insertions distal to the 2'-phosphate group of NADP(H) (2017), Protein Eng. Des. Sel., 30, 373-380 .
[Zhu 2006] Zhu, D.; Malik, H.; Hua, L. Asymmetric ketone reduction by a hyperthermophilic alcohol dehydrogenase. The substrate specificity, enantioselectivity and tolerance of organic solvents (2006), Tetrahedron Asymmetry, 17, 3010-3014 .
[Haghighi 2020] Haghighi, O.; Moradi, M. In silico study of the structure and ligand interactions of alcohol dehydrogenase from cyanobacterium Synechocystis sp. PCC 6803 as a key enzyme for biofuel production (2020), Appl. Biochem. Biotechnol., 192, 1346-1367 .
[Dumont 2018] Dumont, S.; Bykova, N.V.; Khaou, A.; Besserour, Y.; Dorval, M.; Rivoal, J. Arabidopsis thaliana alcohol dehydrogenase is differently affected by several redox modifications (2018), PLoS ONE, 13, e0204530 .
[Shah 2018] Shah, S.; Agera, R.; Sharma, P.; Sunder, A.; Bajwa, H.; James, H.; Gaikaiwari, R.; Wangikar, P. Development of biotransformation process for asymmetric reduction with novel anti-Prelog NADH-dependent alcohol dehydrogenases (2018), Process Biochem., 70, 71-78 .
[Ashraf 2017b] Ashraf, R.; Rashid, N.; Basheer, S.; Aziz, I.; Akhtar, M. Glutathione-dependent formaldehyde dehydrogenase homolog from Bacillus subtilis strain R5 is a propanol-preferring alcohol dehydrogenase (2017), Biochemistry, 82, 13-23 .
[Guo 2019] Guo, X.; Feng, Y.; Wang, X.; Liu, Y.; Liu, W.; Li, Q.; Wang, J.; Xue, S.; Zhao, Z.K. Characterization of the substrate scope of an alcohol dehydrogenase commonly used as methanol dehydrogenase (2019), Bioorg. Med. Chem. Lett., 29, 1446-1449 .
[Van Lis 2017] Van Lis, R.; Popek, M.; Coute, Y.; Kosta, A.; Drapier, D.; Nitschke, W.; Atteia, A. Concerted up-regulation of aldehyde/alcohol dehydrogenase (ADHE) and starch in Chlamydomonas reinhardtii increases survival under dark anoxia (2017), J. Biol. Chem., 292, 2395-2410 .
[Ouyang 2021] Ouyang, Y.; Li, Q.; Kuang, X.; Wang, H.; Wu, J.; Ayepa, E.; Chen, H.; Abrha, G.; Zhang, Z.; Li, X.; Ma, M. YMR152W from Saccharomyces cerevisiae encoding a novel aldehyde reductase for detoxification of aldehydes derived from lignocellulosic biomass (2021), J. Biosci. Bioeng., 131, 39-46 .
[Liu 2009] Liu, X.; Dong, Y.; Zhang, J.; Zhang, A.; Wang, L.; Feng, L. Two novel metal-independent long-chain alkyl alcohol dehydrogenases from Geobacillus thermodenitrificans NG80-2 (2009), Microbiology, 155, 2078-2085 .
[Pony 2020] Pony, P.; Rapisarda, C.; Terradot, L.; Marza, E.; Fronzes, R. Filamentation of the bacterial bi-functional alcohol/aldehyde dehydrogenase AdhE is essential for substrate channeling and enzymatic regulation (2020), Nat. Commun., 11, 1426 .